Organism: Homo sapiens
EC: 3.4.21.6
Location: Secreted
General function: Involved in calcium ion binding
Specific function: Factor Xa is a vitamin K-dependent glycoprotein that converts prothrombin to thrombin in the presence of factor Va, calcium and phospholipid during blood clotting
Domains: Trypsin (PF00089), EGF (PF00008), Gla (PF00594)

Pathways
Acenocoumarol Action Pathway (SMP00269); Alteplase Action Pathway (SMP00280); Aminocaproic Acid Action Pathway (SMP00286); Anistreplase Action Pathway (SMP00281); Aprotinin Action Pathway (SMP00288); Ardeparin Action Pathway (SMP00275); Argatroban Action Pathway (SMP00276); Bivalirudin Action Pathway (SMP00277); Coagulation (SMP00586); Dicoumarol Action Pathway (SMP00656); Dicumarol Action Pathway (SMP00270); Enoxaparin Action Pathway (SMP00272); Fondaparinux Action Pathway (SMP00273); Heparin Action Pathway (SMP00274); Lepirudin Action Pathway (SMP00278); Phenindione Action Pathway (SMP00655); Phenprocoumon Action Pathway (SMP00271); Reteplase Action Pathway (SMP00285); Streptokinase Action Pathway (SMP00282); Tenecteplase Action Pathway (SMP00283); Tranexamic Acid Action Pathway (SMP00287); Urokinase Action Pathway (SMP00284); Warfarin Action Pathway (SMP00268); Ximelagatran Action Pathway (SMP00279)

Associated metabolites
Calcium; Menadione (PMID 17139284, 17016423); Fondaparinux sodium (PMID 19825921); Heparin (PMID 17474542, 17509040, 16187968, 15675440, 17567541)

Gene Ontology
Component: extracellular region
Function: cation binding; endopeptidase activity; serine-type endopeptidase activity; peptidase activity, acting on l-amino acid peptides; peptidase activity; calcium ion binding; ion binding; hydrolase activity; catalytic activity; metal ion binding; binding
Process: multicellular organismal process; regulation of body fluid levels; hemostasis; blood coagulation; metabolic process; macromolecule metabolic process; protein metabolic process; proteolysis

References
PMID 15489334, PMID 10391209, PMID 1902434, PMID 3768336, PMID 2582420, PMID 3011603, PMID 6871167, PMID 6587384, PMID 8243461, PMID 2612918, PMID 8355279, PMID 9618463, PMID 17227710

Protein: Coagulation factor X (gene F10, UniProt P00742, HMDBP02011, locus 13q34); also called Activated factor Xa heavy chain, Factor X heavy chain, Factor X light chain, Stuart factor, Stuart-Prower factor